PRP5 (SGD:S000000441)
GO-CAM causal activity model. Organism: Saccharomyces cerevisiae S288C.

Annotated activities:
- PRP5 has ATP hydrolysis activity [PMID 41027713]
- PRP5 has ATP-dependent activity, acting on RNA [PMID 8969184]
- PRP5 acts in mRNA branch site recognition [PMID 8405998]
- PRP5 acts in U2-type prespliceosome assembly [PMID 41027713]
Other statements:
- PRP5 (located in nucleus) [PMID 14562095]